stachydrine N-demethylase, reductase component
KEGG ortholog K24004
Symbol: stc4, hpbC
